(R)-reticuline:NADP+ oxidoreductase
KEGG reaction R04695

Equation:
(R)-Reticuline + NADP+ <=> 1,2-Dehydroreticuline + NADPH

Compounds:
* NADPH (C00005, C21H30N7O17P3)
* NADP+ (C00006, C21H29N7O17P3)
* (R)-Reticuline (C05178, C19H23NO4)
* 1,2-Dehydroreticuline (C06167, C19H22NO4)

Substrate-product pairs:
* NADPH / NADP+ (RC00001)
* (R)-Reticuline / 1,2-Dehydroreticuline (RC01200)

Pathways:
* Isoquinoline alkaloid biosynthesis (map00950)
* Metabolic pathways (map01100)
* Biosynthesis of secondary metabolites (map01110)

Modules:
* Morphine biosynthesis, (S)-reticuline => morphine (M00944)

Enzymes:
* 1,2-dehydroreticulinium reductase (NADPH) (EC 1.5.1.27)

Orthologs:
* 1,2-dehydroreticuline synthase/reductase (REPI, K22093)

Cross-references:
* RHEA: 17572
